Organism: Homo sapiens
Source: HGNC, mainclass

Members (3):
RUNX1, RUNX2, RUNX3

Category: Runt-related transcription factors